ACSM3 (Acyl-coenzyme A synthetase ACSM3, mitochondrial, Q53FZ2), Homo sapiens

Lipid metabolism enzyme curated in SwissLipids (SLP:000001189). Curated reactions: 1.

1. octanoate + ATP + CoA => octanoyl-CoA + diphosphate + AMP (RHEA:33632)